A KEGG ortholog group

Pathways:
- Peptidoglycan biosynthesis (map00550)
- Metabolic pathways (map01100)

Functional classification:
- KEGG Orthology (KO) > Brite Hierarchies > Protein families: metabolism > Peptidases and inhibitors
- KEGG Orthology (KO) > Brite Hierarchies > Protein families: metabolism > Peptidoglycan biosynthesis and degradation proteins
- Enzymes > 3. Hydrolases > 3.4  Acting on peptide bonds (peptidases) > 3.4.16  Serine-type carboxypeptidases > 3.4.16.4  serine-type D-Ala-D-Ala carboxypeptidase
- Peptidases and inhibitors > Serine peptidases > Family S11: D-Ala-D-Ala carboxypeptidase A family
- Peptidoglycan biosynthesis and degradation proteins > Peptidoglycan biosynthesis and degradation > DD-Carboxypeptidase/DD-Endopeptidase (Low molecular weight PBP)

The ortholog described above: serine-type D-Ala-D-Ala carboxypeptidase (penicillin-binding protein 5/6)
KEGG ortholog K07258
Symbol: dacC, dacA, dacD
EC: 3.4.16.4

Genes in model organisms:
- Escherichia coli K-12 MG1655: dacA, dacC, dacD
- Bacillus subtilis subsp. subtilis 168: dacA, dacB, dacF
- Mycobacterium tuberculosis H37Rv: dacB2, dacB1
- Pseudomonas aeruginosa PAO1: dacC

Cross-references:
- COG: COG1686
- GO: 0008658 0009002

References:
- Amanuma H and Strominger JL. Purification and properties of penicillin-binding proteins 5 and 6 from Escherichia coli membranes. J Biol Chem 255:11173-80 (1980) PMID:7002918
- Santos JM et al. The gene bolA regulates dacA (PBP5), dacC (PBP6) and ampC (AmpC), promoting normal morphology in Escherichia coli. Mol Microbiol 45:1729-40 (2002) doi:10.1046/j.1365-2958.2002.03131.x
- Baquero MR et al. dacD, an Escherichia coli gene encoding a novel penicillin-binding protein (PBP6b) with DD-carboxypeptidase activity. J Bacteriol 178:7106-11 (1996) PMID:8955390
- Rioseras B et al. Characterization of SCO4439, a D-alanyl-D-alanine carboxypeptidase involved in spore cell wall maturation, resistance, and germination in Streptomyces coelicolor. Sci Rep 6:21659 (2016) doi:10.1038/srep21659
